Pathway: bile acid biosynthesis
Organism: Bifidobacterium longum subsp. longum (strain ATCC 15707 / DSM 20219 / JCM 1217 / NCTC 11818 / E194b)

Class: Lipid metabolism

Member: Bile salt hydrolase/transferase, gene bsh (BLLJ_0817), UniProt P0DXD2, EC 2.3.1.-, 3.5.1.74, 3.5.1.24, 3.5.1.-
  glycocholate + H2O => cholate + glycine [RHEA:19353]
  glycodeoxycholate + H2O => deoxycholate + glycine [RHEA:47552]
  glycochenodeoxycholate + H2O => chenodeoxycholate + glycine [RHEA:47112]
  taurocholate + H2O => cholate + taurine [RHEA:47108] PMID:38326609
  taurodeoxycholate + H2O => deoxycholate + taurine [RHEA:47556]
  taurochenodeoxycholate + H2O => chenodeoxycholate + taurine [RHEA:16309]
  an L-alpha-amino acid + cholate => an N-choloyl-L-alpha-amino acid + H2O [RHEA:79087] PMID:38326609
  an L-alpha-amino acid + taurocholate => an N-choloyl-L-alpha-amino acid + taurine [RHEA:79091] PMID:38326609
  cholate + L-alanine => L-alanocholate + H2O [RHEA:79131] PMID:38326609
  taurocholate + L-alanine => L-alanocholate + taurine [RHEA:79135] PMID:38326609
  cholate + L-serine => L-serocholate + H2O [RHEA:79139] PMID:38326609
  taurocholate + L-serine => L-serocholate + taurine [RHEA:79143] PMID:38326609
  cholate + L-histidine => L-histidocholate + H2O [RHEA:79099] PMID:38326609
  taurocholate + L-histidine => L-histidocholate + taurine [RHEA:79103] PMID:38326609
  Evidence for the pathway: experimental (PMID:38326609)
